NEDD4L-SLC22A8 complex
Homo sapiens, CORUM

OAT3 activity is regulated through sgk1/Nedd4-2 signaling pathway. Sgk1 stimulated hOAT3 transport activity by interfering with the inhibitory effect of Nedd4-2 on the transporter. Sgk is the downstream signaling molecule for many physiological hormones such as glucocorticoids and mineralocorticoids.

Synonyms: NEDD4-2-OAT3 complex
Functions: organic anion transport
Cell line: COS-7 cells
Purification: coimmunoprecipitation; pull down
Reference: PMID 26651133

Subunits (2):
- NEDD4L (NEDD4 like E3 ubiquitin protein ligase): E3 ubiquitin-protein ligase NEDD4-like
- SLC22A8 (solute carrier family 22 member 8): Organic anion transporter 3
